Gestaclone (USAN/INN)
KEGG drug D04315

Properties:
Formula: C23H27ClO2
Exact mass: 370.1700
Mol weight: 370.91

Efficacy:
Progesterone receptor agonist

Targets:
NR3C3 (PGR)

Pathways of the targets:
Progesterone-mediated oocyte maturation (hsa04914)
Estrogen signaling pathway (hsa04915)

Classification:
Target-based classification of drugs > Nuclear receptors > Estrogen like receptors > 3-Ketosteroid receptor > NR3C3 (PGR)

Comment:
Progestin

Cross-references:
CAS: 19291-69-1
PubChem: 47206242
LigandBox: D04315
J-GLOBAL: J243.782A
